# pyrimidine oxygenase
KEGG ortholog K09018
Symbol: rutA
EC: 1.14.99.46

## Reactions catalysed
  Uracil + Reduced FMN + Oxygen <=> (Z)-3-Ureidoacrylate peracid + FMN (R09936)

## Pathways
  Pyrimidine metabolism (map00240)
  Metabolic pathways (map01100)

## Modules
  Pyrimidine degradation, uracil => 3-hydroxypropanoate (M00939)

## Functional classification
  Enzymes > 1. Oxidoreductases > 1.14  Acting on paired donors, with incorporation or reduction of molecular oxygen > 1.14.99  Miscellaneous > 1.14.99.46  pyrimidine oxygenase

## Genes in model organisms
  Escherichia coli K-12 MG1655: rutA

## Cross-references
  COG: COG2141
  GO: 0052614

## References
  Kim KS et al. The Rut pathway for pyrimidine degradation: novel chemistry and toxicity problems. J Bacteriol 192:4089-102 (2010) doi:10.1128/JB.00201-10
